Ndn (MGI:MGI:97290)
GO-CAM causal activity model. Organism: Mus musculus.

Annotated activities:
- Ndn has gamma-tubulin binding [PMID 15649943]
- Ndn acts causally upstream of or within axon extension (occurs in neuron; occurs in diaphragm) [PMID 15972963]
- Ndn acts causally upstream of or within glial cell migration (occurs in medulla oblongata lateral wall; results in movement of radial glial cell) [PMID 15972963]
- Ndn acts causally upstream of or within neuron migration (occurs in cerebellum; results in movement of CNS neuron (sensu Vertebrata)) [PMID 15972963]
- Ndn acts causally upstream of or within negative regulation of gene expression (input E2f1) [PMID 12198120]
- Ndn acts causally upstream of or within positive regulation of transcription by RNA polymerase II (occurs in kidney collecting duct cell; input Myc) [PMID 24349431]
- Ndn acts causally upstream of or within post-embryonic development [PMID 10508517]
- Ndn acts causally upstream of or within central nervous system development (results in development of midbrain) [PMID 15649943]
- Ndn acts causally upstream of or within positive regulation of protein deacetylation [PMID 22514318]
- Ndn acts causally upstream of or within glial cell migration (occurs in cerebellum; results in movement of radial glial cell) [PMID 15972963]
- Ndn acts causally upstream of or within multicellular organismal-level homeostasis [PMID 10508517]
- Ndn acts causally upstream of or within regulation of DNA-templated transcription [PMID 14593116]
- Ndn acts causally upstream of or within sensory perception of pain [PMID 16049186]
- Ndn acts causally upstream of or within central nervous system development (results in development of hypothalamus) [PMID 15649943]
- Ndn acts causally upstream of or within positive regulation of protein deacetylation (occurs in hypothalamus) [PMID 22514318]
- Ndn acts causally upstream of or within axonogenesis (occurs in cerebellum; occurs in CNS neuron (sensu Vertebrata)) [PMID 15972963]
- Ndn acts causally upstream of or within neurotrophin TRK receptor signaling pathway (occurs in neuron; occurs in dorsal root ganglion) [PMID 16049186]
- Ndn acts causally upstream of or within negative regulation of transcription by RNA polymerase II [PMID 22514318]
- Ndn acts causally upstream of or within negative regulation of gene expression (input E2f4) [PMID 12198120]
- Ndn acts causally upstream of or within axonogenesis (occurs in neuron) [PMID 15649943]
- Ndn acts causally upstream of or within respiratory system process [PMID 10508517]
- Ndn acts causally upstream of or within axonogenesis (occurs in future spinal cord; occurs in CNS neuron (sensu Vertebrata)) [PMID 15972963]
- Ndn acts causally upstream of or within central nervous system development (results in development of thalamus) [PMID 15649943]
- Ndn acts causally upstream of or within respiratory gaseous exchange by respiratory system [PMID 12629158]
- Ndn acts causally upstream of or within neuron migration (occurs in medulla oblongata lateral wall; results in movement of CNS neuron (sensu Vertebrata)) [PMID 15972963]
- Ndn acts causally upstream of or within neuron differentiation [PMID 12198120]
- Ndn acts causally upstream of or within axonal fasciculation (occurs in neuron; occurs in diaphragm) [PMID 15972963]
- Ndn acts causally upstream of or within axonogenesis (occurs in medulla oblongata lateral wall; occurs in CNS neuron (sensu Vertebrata)) [PMID 15972963]
- Ndn acts causally upstream of or within neuron development (occurs in dorsal root ganglion; results in development of sensory neuron) [PMID 16049186]
- Ndn acts causally upstream of or within genomic imprinting [PMID 10508517]
- Ndn has promoter-specific chromatin binding; input Agrp; occurs in transcriptional_cis_regulatory_region [PMID 22514318]
- Ndn has protein binding; input E2f1 [PMID 12198120]
- Ndn has protein binding; input Cys1 [PMID 24349431]
- Ndn has protein binding; input Sirt1 [PMID 22514318]
- Ndn has protein binding; input Fez1 [PMID 15649943]
- Ndn has protein binding; input Ngfr [PMID 16049186]
- Ndn has protein binding; input Fez2 [PMID 15649943]
- Ndn has protein binding; input E2f4 [PMID 12198120]
- Ndn has protein binding; input Ntrk1 [PMID 16049186]
- Ndn has protein binding; input Foxo1 [PMID 22514318]
Other statements:
- Ndn (located in cell projection (part of brain)) [PMID 10965153]
- Ndn (located in centrosome) [PMID 15649943]
- Ndn (located in cytoplasm (part of kidney collecting duct cell)) [PMID 24349431]
- Ndn (located in cytoplasm (part of neuron; part of hypothalamus)) [PMID 10965153]
- Ndn (located in cytoplasm) [PMID 14593116]
- Ndn (located in cytosol (part of brain)) [PMID 10965153]
- Ndn (located in cytosol (part of neuron of the forebrain; part of arcuate nucleus)) [PMID 22514318]
- Ndn (located in nucleus (part of kidney collecting duct cell)) [PMID 24349431]
- Ndn (located in nucleus (part of neuron of the forebrain; part of arcuate nucleus)) [PMID 22514318]
- Ndn (located in nucleus) [PMID 14593116]
- Ndn (part of protein-containing complex (part of hypothalamus)) [PMID 22514318]